Organism: Homo sapiens
Source: Matrisome, subsubclass

Members (28):
1. A6QRG9, A6QRH1, B4DHQ7, B7Z3H9, D6RH25, E2PU09, F5H3A2, F8VUW4, F8W095, F8W1K6, H0Y6J7, H0Y7X5, H0Y9D1, H0YA64, H0YAB2, H0YAM9, H7BZV5, H7C0P4, H7C3L0, PLXNA1, PLXNA2, PLXNA3, PLXNA4, PLXNB1, PLXNB2, PLXNB3, PLXNC1, PLXND1

Category: Plexin